Receptor: Pcdha8
Organism: Mus musculus

Ligands in cell-cell communication lists:
Pcdha8: listed by CellChatDB v2; PCDH signalling; cell-cell contact; PMID 35253643, 32694982
Pcdhgb1: listed by NicheNet v1; predicted